Survey of the Impact of Deyolking on Biological Processes Covered by Shotgun Proteomic Analyses of Zebrafish Embryos
A Survey of the Impact of Deyolking on Biological Processes Covered by Shotgun Proteomic Analyses of Zebrafish Embryos. Fatima Rahlouni, et al. Zebrafish. 2015 Dec 1;12(6):398-407. PMC4677515, FIG. 1.

Networks constructed through Ingenuity Pathway Analysis from nonyolk proteins affected by the deyolking procedure. (A) From all (69) enriched and depleted proteins, we mapped 52. Top functions included (1) amino acid metabolism, small molecule biochemistry, skeletal and muscular system development and function; (2) cellular compromise, cellular function and maintenance, energy production; and (3) nucleic acid metabolism, small molecule biochemistry, cell signaling. (B) From all (52) enriched proteins, we mapped 43. Top functions included (1) skeletal and muscular system development and function, amino acid metabolism, small molecule biochemistry; and (2) cellular compromise, cellular function and maintenance, auditory and vestibular system development and function. (C) From all (13) depleted proteins, excluding the vitellogenins, we mapped 9. Top functions included cell-mediated immune response, cellular movement, hematological system development and function. Single lines indicate protein–protein interactions from the network diagram and arrows specify proteins/compounds that regulate another protein. The intensity of green and red molecule colors represents the degree of down- or upregulation, respectively. Solid or dashed lines show direct or indirect interactions, respectively. Color images available online at www.liebertpub.com/zeb

Possible Homo sapiens genes, matched automatically to the figure's text: TGFBI, MSTN, AVP, POSTN, SLC38A9, NRAS, ADCY6, P2RY12, SNAP91, GNG7, DCHS1, LAMTOR1, GNGT1, FPR1, ATP6V1B2, MAP2K6, RASD2, RRAGC, CRYBA2, RRAGA, PPA1, TTN, MDH2, CYTIP, ALDOA, CRISP3, CRISP1, ME3, HSD17B10, ACO2, GDI2, PYGM, YWHAQ, CCDC14, UBC, UQCRC1, KRT17, ATP2A1, RPS5, HSPA2, ADAP2, OGFOD2, GAPDHS, NTHL1, HP1BP3, SUMO1, HMGB1, CRYBB1, MEF2B, NME2, HNRNPL, SYNCRIP, AHNAK, SETD3, NOL11, ATP6V1A, CLTC, GNB1, CNNM2, AMPD1, HSPD1, SPAG1, CASQ1, AK1, EEF1G, TRH, CCL24, CCL22, CCL1, CCL17, CXCL6, PKP1, CCR1, CLEC7A, CXCR2, SNAPIN, KRT8, MKS1, INPPL1, KRT7, KRT72, USP1, UCHL1, KRT4, INVS, NPHP1
